Pathway figure: Threonine synthesis pathway
Paper: Endosymbiosis in trypanosomatids: the genomic cooperation between bacterium and host in the synthesis of essential amino acids is heavily influenced by multiple horizontal gene transfers. João MP Alves, et al. BMC Evol Biol. 2013;13:190-190. PMC3846528, F3

Caption: Threonine synthesis pathway. Enzymes surrounded by a thick gray box were shown to be horizontally transferred from Bacteria (see main text). Metabolites – I: glycine; II: threonine; III: phosphohomoserine; IV: homoserine; V: aspartate 4-semialdehyde; VI: 4-aspartyl-phosphate; VII: L-aspartate. Enzymes – 4.1.2.5: threonine aldolase; 2.7.2.4: aspartate kinase; 1.2.1.11: aspartate-semialdehyde dehydrogenase; 1.1.1.3: homoserine dehydrogenase; 2.7.1.39: homoserine kinase; 4.2.3.1: threonine synthase. Abbreviations as for Figure .
